EC 1.1.1.206: tropinone reductase I (BRENDA) (part 3 of 3)

Names used:
- cf. EC 1.1.1.236, the enzyme is a member of the short-chain dehydrogenase enzyme family; Cochlearia officinalis [Brock 2008]
- the enzyme belongs to the family of short chain dehydrogenases; Solanum dulcamara [Freydank 2008]
- BaTRI; Brugmansia arborea [Qiang 2016]
- DnTR1; Dendrobium nobile [Cheng 2013, Chen 2013]
- DsTRI; Datura stramonium [Qiang 2016]
- TR-I; Hyoscyamus niger, Withania coagulans, Withania somnifera [Rocha 2002, Kushwaha 2013a, Kushwaha 2013b]
- TR1; Dendrobium nobile, Solanum tuberosum [Cheng 2013, Kuester 2017]
- TRI; Atropa belladonna, Datura stramonium, Duboisia myoporoides, Duboisia leichhardtii, Hyoscyamus niger, Hyoscyamus muticus, Scopolia atropoides, Solanum dulcamara, Anisodus acutangulus, Dendrobium nobile, Brugmansia arborea, Solanum tuberosum, Przewalskia tangutica, Anisodus luridus, Hyoscyamus senecionis [Richter 2005, Draeger 2006, Freydank 2008, Kai 2009, Cheng 2013, Qiang 2016, Kuester 2017, Wu 2019, Zhao 2017, Dehghan 2017]
- Tri2; Brugmansia arborea [Qiang 2019]
- tropine biosynthetic tropinone reductase; Withania coagulans [Kushwaha 2013a]
- tropine-forming reductase; Brugmansia arborea, Datura stramonium [Qiang 2016]
- tropine-forming tropinone reductase; Atropa belladonna, Datura stramonium [Richter 2005]
- tropinone reductase; Atropa belladonna, Datura stramonium, Duboisia myoporoides, Duboisia leichhardtii, Hyoscyamus niger, Hyoscyamus muticus, Scopolia atropoides, Anisodus acutangulus, Withania somnifera [Richter 2005, Draeger 2006, Kai 2009, Kushwaha 2013b]
- tropinone reductase I; Hyoscyamus niger, Anisodus acutangulus, Withania coagulans, Przewalskia tangutica, Hyoscyamus muticus, Hyoscyamus senecionis [Rocha 2002, Kai 2011, Kushwaha 2013a, Wu 2019, Dehghan 2017]
- tropinone reductase I (catalyses opposite stereospecific reduction to tropinone reductase II); Datura stramonium [Nakajima 1994]
- tropinone reductase II; Hyoscyamus muticus, Hyoscyamus senecionis [Dehghan 2013]
- tropinone reductase-I; Withania somnifera [Kushwaha 2013b]
- tropinone reductase-I 2; Brugmansia arborea [Qiang 2019]
- WcTR-I; Withania coagulans [Kushwaha 2013a]
- WsTR-I; Withania somnifera [Kushwaha 2013b]
- WsTR-I protein; Withania somnifera [Kushwaha 2013b]

KM (mM):
- 0.52 tropinone pH 6.4, 30°C; Przewalskia tangutica [Wu 2019]
- 0.52 tropinone pH 6.4, 30°C, enzyme TRI; Przewalskia tangutica [Wu 2019]
- Michaelis-Menten kinetics; Przewalskia tangutica [Wu 2019]

Organism:
- Przewalskia tangutica A0A6B7HCZ2 [Wu 2019]
- Przewalskia tangutica A0A6B7HCZ2 isoform tropinone reductase I [Wu 2019]

kcat (1/s):
- 22.36 tropinone pH 6.4, 30°C, enzyme TRI; Przewalskia tangutica [Wu 2019]
- 42.26 tropinone pH 6.4, 30°C; Przewalskia tangutica [Wu 2019]

pH Optimum:
- 6.4; Przewalskia tangutica [Wu 2019]

pH Range:
- 5.8 8.4; Przewalskia tangutica [Wu 2019]

kcat/KM (1/mM/s):
- 43 tropinone pH 6.4, 30°C, enzyme TRI; Przewalskia tangutica [Wu 2019]

References:
[Nakajima 1994] Nakajima, K.; Hashimoto, T.; Yamada, Y. Opposite stereospecificity of two tropinone reductases is conferred by the substrate-binding sites (1994), J. Biol. Chem., 269, 11695-11698.
[Rocha 2002] Rocha, P.; Stenzel, O.; Parr, A.; Walton, N.; Christou, P.; Drager, B.; Leech, M.J. Functional expression of tropinone reductase I (trI) and hyoscyamine-6beta-hydroxylase (h6h) from Hyoscyamus niger in Nicotiana tabacum (2002), Plant Sci., 162, 905-913.
[Richter 2005] Richter, U.; Rothe, G.; Fabian, A.K.; Rahfeld, B.; Drager, B. Overexpression of tropinone reductases alters alkaloid composition in Atropa belladonna root cultures (2005), J. Exp. Bot., 56, 645-652.
[Draeger 2006] Draeger, B. Tropinone reductases, enzymes at the branch point of tropane alkaloid metabolism (2006), Phytochemistry, 67, 327-337.
[Brock 2008] Brock, A.; Brandt, W.; Draeger, B. The functional divergence of short-chain dehydrogenases involved in tropinone reduction (2008), Plant J., 54, 388-401.
[Freydank 2008] Freydank, A.C.; Brandt, W.; Draeger, B. Protein structure modeling indicates hexahistidine-tag interference with enzyme activity (2008), Proteins, 72, 173-183.
[Kai 2009] Kai, G.; Li, L.; Jiang, Y.; Yan, X.; Zhang, Y.; Lu, X.; Liao, P.; Chen, J. Molecular cloning, characterization of two tropinone reductases in Anisodus acutangulus and enhancement of tropane alkaloids production in AaTRI-transformed hairy roots (2009), Biotechnol. Appl. Biochem., 54, :177-186.
[Kai 2011] Kai, G.; Yang, S.; Luo, X.; Zhou, W.; Fu, X.; Zhang, A.; Zhang, Y.; Xiao, J. Co-expression of AaPMT and AaTRI effectively enhances the yields of tropane alkaloids in Anisodus acutangulus hairy roots (2011), BMC Biotechnol., 11, 43.
[Kushwaha 2013a] Kushwaha, A.K.; Sangwan, N.S.; Tripathi, S.; Sangwan, R.S. Molecular cloning and catalytic characterization of a recombinant tropine biosynthetic tropinone reductase from Withania coagulans leaf (2013), Gene, 516, 238-247.
[Dehghan 2013] Dehghan, E.; Shahriari Ahmadi, F.; Ghotbi Ravandi, E.; Reed, D.W.; Covello, P.S.; Bahrami, A.R. An atypical pattern of accumulation of scopolamine and other tropane alkaloids and expression of alkaloid pathway genes in Hyoscyamus senecionis (2013), Plant Physiol. Biochem., 70C, 188-194.
[Cheng 2013] Cheng, X.; Chen, W.; Zhou, Z.; Liu, J.; Wang, H. Functional characterization of a novel tropinone reductase-like gene in Dendrobium nobile Lindl (2013), J. Plant Physiol., 170, 958-964.
[Chen 2013] Chen, W.; Cheng, X.; Zhou, Z.; Liu, J.; Wang, H. Molecular cloning and characterization of a tropinone reductase from Dendrobium nobile Lindl (2013), Mol. Biol. Rep., 40, 1145-1154.
[Qiang 2016] Qiang, W.; Xia, K.; Zhang, Q.; Zeng, J.; Huang, Y.; Yang, C.; Chen, M.; Liu, X.; Lan, X.; Liao, Z. Functional characterisation of a tropine-forming reductase gene from Brugmansia arborea, a woody plant species producing tropane alkaloids (2016), Phytochemistry, 127, 12-22.
[Kuester 2017] Kuester, N.; Rosahl, S.; Draeger, B. Potato plants with genetically engineered tropane alkaloid precursors (2017), Planta, 245, 355-365.
[Kushwaha 2013b] Kushwaha, A.K.; Sangwan, N.S.; Trivedi, P.K.; Negi, A.S.; Misra, L.; Sangwan, R.S. Tropine forming tropinone reductase gene from Withania somnifera (Ashwagandha): biochemical characteristics of the recombinant enzyme and novel physiological overtones of tissue-wide gene expression patterns (2013), PLoS ONE, 8, e74777.
[Wu 2019] Wu, N.; Jian, D.; Xiang, M.; Chen, M.; Lan, X.; Liao, Z.; Liu, X. Biochemical characterization reveals the functional divergence of two tropinone reductases from Przewalskia tangutica (2019), Biotechnol. Appl. Biochem., 66, 597-606 .
[Zhao 2017] Zhao, K.; Zeng, J.; Zhao, T.; Zhang, H.; Qiu, F.; Yang, C.; Zeng, L.; Liu, X.; Chen, M.; Lan, X.; Liao, Z. Enhancing tropane alkaloid production based on the functional identification of tropine-forming reductase in Scopolia lurida, a tibetan medicinal plant (2017), Front. Plant Sci., 8, 1745 .
[Qiang 2019] Qiang, W.; Xia, K.; Zhao, X.; Fu, W.; Man, J.; Zhang, M. Cloning and enzymatic function characterization of a novel tropinone reductase I (DaTRI 2) in Datura arborea (2019), Yao Xue Xue Bao, 54, 574-581 .
[Dehghan 2017] Dehghan, E.; Reed, D.W.; Covello, P.S.; Hasanpour, Z.; Palazon, J.; Oksman-Caldentey, K.M.; Ahmadi, F.S. Genetically engineered hairy root cultures of Hyoscyamus senecionis and H. muticus ploidy as a promising parameter in the metabolic engineering of tropane alkaloids (2017), Plant Cell Rep., 36, 1615-1626 .